Organism: Homo sapiens
Source: miRTarBase
Content: experimentally tested microRNA to target interactions; genes are those of the organism named

Repressed targets with strong evidence (27):
- BRMS1 (BRMS1 transcriptional repressor and anoikis regulator): Luciferase reporter assay, Western blotting; PMID 34096224
- BTG1 (BTG anti-proliferation factor 1): Luciferase reporter assay, qRT-PCR, Western blot; PMID 22020335
- CD44 (CD44 molecule (IN blood group)): Luciferase reporter assay, Western blot; qRT-PCR, Western blot, Luciferase reporter assay; ChIP-seq, Flow, Immunoprecipitaion, Luciferase reporter assay, qRT-PCR, Western blot; Luciferase reporter assay, Western blot, qRT-PCR, Other; PMID 18193036, 19158933, 27512943, 18373886, 19935707
- DKK1 (dickkopf Wnt signaling pathway inhibitor 1): Luciferase reporter assay, qRT-PCR, Western blot; Luciferase reporter assay, qRT-PCR, Western blot (site UAAAUUCUCAGUGUGGCACUUA, UAAAUUCUCAGUGUGGCAGCAA); PMID 22020335, 28337453
- FLT1 (fms related receptor tyrosine kinase 1): Luciferase reporter assay, qRT-PCR, In situ hybridization, Flow cytometry; PMID 33093438
- IRF9 (interferon regulatory factor 9): Immunoprecipitaion, qRT-PCR, Luciferase reporter assay, Western blot (site caACUCUAAAG-CCAAGCACUUu); PMID 25589644
- JAK1 (Janus kinase 1): Immunoprecipitaion, qRT-PCR, Luciferase reporter assay, Western blot (site gacaaCCAAAAUAUUUGAAAGCACUUa); PMID 25589644
- LATS2 (large tumor suppressor kinase 2): Luciferase reporter assay, Western blot (site GUACAGUUUAGAAAGAGCACUUA, UUGUAUUUUAUCCAUAGCACUUA); Luciferase reporter assay, Western blot; Luciferase reporter assay, Microarray, qRT-PCR, Western blot, Reporter assay; Luciferase reporter assay, Western blot (site UUUAGUACAGUUUAGAAAGAGCACUUAU, CUACAUUUGUAUUUUAUCCAUAGCACUUAUUC); Luciferase reporter assay, Western blot, Microarray, qRT-PCR, Other, Reporter assay; PMID 19501585, 20216554, 16564011, 22027184, 17695719
- LEFTY1 (left-right determination factor 1): Luciferase reporter assay, qRT-PCR, Western blot; Luciferase reporter assay, qRT-PCR, Western blot, PAR-CLIP (site AAGCACUU); PMID 22020335, 24709321
- LEFTY2 (left-right determination factor 2): Luciferase reporter assay (site AAGCACUU); PMID 24709321
- MBD2 (methyl-CpG binding domain protein 2): Luciferase reporter assay, qRT-PCR, Western blot (site AUCUACUGGAAAUGUAGCACUUA); PMID 21086164
- MRE11 (MRE11 double strand break repair nuclease): Western blot, Other; PMID 19141645
- MTOR (mechanistic target of rapamycin kinase): Luciferase reporter assay, qRT-PCR, Western blot (site AGAACUCAUCAUAAGUACUUG); PMID 21898400
- MYC (MYC proto-oncogene, bHLH transcription factor): In situ hybridization, Microarray, qRT-PCR, Western blot; PMID 21059911
- NEAT1 (nuclear paraspeckle assembly transcript 1): Luciferase reporter assay, qRT-PCR, In situ hybridization, Flow cytometry (site gaauaaUAGAGCUUGAGCACUUu); PMID 33093438
- NFIB (nuclear factor I B): ELISA, Luciferase reporter assay, Microarray, qRT-PCR, Western blot (site UAAAAUUAAUGAAAACACAGCACUUA, UAAAAUUAAUGAAAACACUUA); PMID 21608007
- PIK3CA (phosphatidylinositol-4,5-bisphosphate 3-kinase catalytic subunit alpha): Western blot, Luciferase reporter assay, Microarray (site GCAAACAGGGUUUGAUAGCACUUa); PMID 25591738
- RABEP1 (rabaptin, RAB GTPase binding effector protein 1): Luciferase reporter assay, qRT-PCR, Western blot; PMID 21271679
- RAD23B (RAD23 nucleotide excision repair protein B): Luciferase reporter assay, qRT-PCR, Western blot (site UUCACGAUUAAA); Luciferase reporter assay, qRT-PCR, Western blot, Other; PMID 19141645, 21360638
- RAD52 (RAD52 DNA repair protein): Luciferase reporter assay, qRT-PCR, Western blot (site AAGUGCUUCGAUUUUGGGGUG); PMID 19141645
- RASSF1 (Ras association domain family member 1): Luciferase reporter assay, qRT-PCR, Western blot; PMID 21086164
- RECK (reversion inducing cysteine rich protein with kazal motifs): Western blot, qRT-PCR, Luciferase reporter assay (site UACCAAAAUGUUGCUGAAAAAUGGGCACUUAA); PMID 20154725
- SIRT1 (sirtuin 1): Luciferase reporter assay, qRT-PCR, Western blot (site UGAAAUUGCACAGUAAGCAUUUA); PMID 21898400
- TGFBR2 (transforming growth factor beta receptor 2): Luciferase reporter assay, qRT-PCR, Western blot; Luciferase reporter assay, qRT-PCR, Western blot (site AGCACUU); Luciferase reporter assay, qRT-PCR, Western blot, microarray (site AGGAUAAGCUGUGUUAGCACUUC, UUUCAUCUUUCCCCUGCACUUAU); PMID 22020335, 25980442, 33955122
- TNFAIP1 (TNF alpha induced protein 1): Luciferase reporter assay, qRT-PCR, Western blot (site CCUGCCUUGCCCAGCACUUC, GAUCUGUUUCUUUAGCACUUU); PMID 24179536
- TXNIP (thioredoxin interacting protein): Luciferase reporter assay, qRT-PCR, Western blot; Luciferase reporter assay, Western blot (site gucaCUCUCAGCCAUAGCACUUu); PMID 21271679, 26196741
- VEGFA (vascular endothelial growth factor A): ELISA, Luciferase reporter assay (site TCGCCCCCAGGGGCACTGC); ELISA, Luciferase reporter assay, Other; PMID 18320040, 19574400

Tested and not found to be a functional target (1):
- XPA (XPA, DNA damage recognition and repair factor): Western blot; PMID 19141645

Weak evidence from HITS-CLIP, PMID 19536157 (10):
- ZBED1 (zinc finger BED-type containing 1)
- KBTBD6 (kelch repeat and BTB domain containing 6)
- ACOX1 (acyl-CoA oxidase 1)
- FAHD1 (FAH domain containing oxaloacetate decarboxylase 1)
- ZNF454 (zinc finger protein 454)
- FAM114A1 (family with sequence similarity 114 member A1)
- ADAM17 (ADAM metallopeptidase domain 17)
- CDIPT (CDP-diacylglycerol--inositol 3-phosphatidyltransferase)
- MAPKAPK5 (MAPK activated protein kinase 5)
- GOLGA2 (golgin A2)

Weak evidence from HITS-CLIP, PMID 21572407 (1):
- PCNX2 (pecanex 2)

Weak evidence from HITS-CLIP, PMID 22927820 (6):
- CCDC30 (coiled-coil domain containing 30)
- ENTPD4 (ectonucleoside triphosphate diphosphohydrolase 4)
- HAS2 (hyaluronan synthase 2)
- LIAS (lipoic acid synthetase)
- MTMR9 (myotubularin related protein 9)
- STAC2 (SH3 and cysteine rich domain 2)

Weak evidence from HITS-CLIP, PMID 23313552 (125):
- ABCG8 (ATP binding cassette subfamily G member 8)
- ABHD18 (abhydrolase domain containing 18)
- ACOT9 (acyl-CoA thioesterase 9)
- ANKS4B (ankyrin repeat and sterile alpha motif domain containing 4B)
- APEX2 (apurinic/apyrimidinic endodeoxyribonuclease 2)
- ASB16 (ankyrin repeat and SOCS box containing 16)
- ATP1B3 (ATPase Na+/K+ transporting subunit beta 3)
- BCAS4 (breast carcinoma amplified sequence 4)
- BHMT2 (betaine--homocysteine S-methyltransferase 2)
- BKGD (beta-keto-L-gulonate decarboxylase)
- C14orf119 (chromosome 14 open reading frame 119)
- C1orf50 (chromosome 1 open reading frame 50)
- CAPZA2 (capping actin protein of muscle Z-line subunit alpha 2)
- CCDC125 (coiled-coil domain containing 125)
- CCDC198 (coiled-coil domain containing 198)
- CCL5 (C-C motif chemokine ligand 5)
- CD28 (CD28 molecule)
- CEP104 (centrosomal protein 104)
- CFAP68 (cilia and flagella associated protein 68)
- CPT1A (carnitine palmitoyltransferase 1A)
- CXorf38 (chromosome X open reading frame 38)
- DCTN5 (dynactin subunit 5)
- DDI2 (DDI proteasomal shuttling factor 2)
- DNAJB13 (DnaJ heat shock protein family (Hsp40) member B13)
- DNAJB4 (DnaJ heat shock protein family (Hsp40) member B4)
- DNAL1 (dynein axonemal light chain 1)
- DRAXIN (dorsal inhibitory axon guidance protein)
- EIF2B2 (eukaryotic translation initiation factor 2B subunit beta)
- ESR2 (estrogen receptor 2)
- F2RL1 (F2R like trypsin receptor 1)
- FAAP24 (FA core complex associated protein 24)
- FKBP14 (FKBP prolyl isomerase 14)
- FOXRED2 (FAD dependent oxidoreductase domain containing 2)
- GDF5-AS1 (GDF5 antisense RNA 1)
- GEMIN8 (gem nuclear organelle associated protein 8)
- GNB5 (G protein subunit beta 5)
- GPR137B (G protein-coupled receptor 137B)
- GPRIN3 (GPRIN family member 3)
- GTF2H3 (general transcription factor IIH subunit 3)
- GTF2IRD2 (GTF2I repeat domain containing 2)
- GTF2IRD2B (GTF2I repeat domain containing 2B)
- H2BC11 (H2B clustered histone 11)
- HOOK3 (hook microtubule tethering protein 3)
- HS3ST1 (heparan sulfate-glucosamine 3-sulfotransferase 1)
- IRAK4 (interleukin 1 receptor associated kinase 4)
- ISCA2 (iron-sulfur cluster assembly 2)
- KCND3 (potassium voltage-gated channel subfamily D member 3)
- KCNK6 (potassium two pore domain channel subfamily K member 6)
- KLHL27 (kelch like family member 27)
- LDHD (lactate dehydrogenase D)
- LGSN (lengsin, lens protein with glutamine synthetase domain)
- LINC00598 (long independently transcribed non-coding RNA 598)
- LRIF1 (ligand dependent nuclear receptor interacting factor 1)
- LRRD1 (leucine rich repeats and death domain containing 1)
- LY6G5B (lymphocyte antigen 6 family member G5B)
- MAN2B2 (mannosidase alpha class 2B member 2)
- MANEAL (mannosidase endo-alpha like)
- METTL8 (methyltransferase 8, tRNA N3-cytidine)
- MINK1 (misshapen like kinase 1)
- MSH3 (mutS homolog 3)
- MSRB2 (methionine sulfoxide reductase B2)
- MTRFR (mitochondrial translation release factor in rescue)
- MYLK3 (myosin light chain kinase 3)
- MYO1F (myosin IF)
- MYPN (myopalladin)
- NOL9 (nucleolar protein 9)
- NUDT3 (nudix hydrolase 3)
- NUGGC (nuclear GTPase, germinal center associated)
- OCIAD1 (OCIA domain containing 1)
- ORAI2 (ORAI calcium release-activated calcium modulator 2)
- PARD3 (par-3 family cell polarity regulator)
- PDE4C (phosphodiesterase 4C)
- PDHB (pyruvate dehydrogenase E1 subunit beta)
- PIGO (phosphatidylinositol glycan anchor biosynthesis class O)
- PRPF4 (pre-mRNA splicing tri-snRNP complex factor PRPF4)
- PRXL2A (peroxiredoxin like 2A)
- PTGIS (prostaglandin I2 synthase)
- QRFPR (pyroglutamylated RFamide peptide receptor)
- RABGAP1L (RAB GTPase activating protein 1 like)
- RBM41 (RNA binding motif protein 41)
- RFK (riboflavin kinase)
- RNF115 (ring finger protein 115)
- RNF19B (ring finger protein 19B)
- RNF34 (ring finger protein 34)
- RPL14 (ribosomal protein L14)
- RTN2 (reticulon 2)
- SANBR (SANT and BTB domain regulator of CSR)
- SERINC1 (serine incorporator 1)
- SF3B3 (splicing factor 3b subunit 3)
- SGTB (small glutamine rich tetratricopeptide repeat co-chaperone beta)
- SH3BP5 (SH3 domain binding protein 5)
- SLC1A5 (solute carrier family 1 member 5)
- SLC25A33 (solute carrier family 25 member 33)
- SLC35F5 (solute carrier family 35 member F5)
- SLC6A4 (solute carrier family 6 member 4)
- SLC7A11 (solute carrier family 7 member 11)
- SPRING1 (SREBF pathway regulator in golgi 1)
- STX4 (syntaxin 4)
- SUGP1 (SURP and G-patch domain containing 1)
- SYNPO2L (synaptopodin 2 like)
- TENT4B (terminal nucleotidyltransferase 4B)
- THEM4 (thioesterase superfamily member 4)
- TIMM10 (translocase of inner mitochondrial membrane 10)
- TLR7 (toll like receptor 7)
- TMEM127 (transmembrane protein 127)
- TMOD3 (tropomodulin 3)
- TNIP3 (TNFAIP3 interacting protein 3)
- TRAF3IP2 (TRAF3 interacting protein 2)
- TRIOBP (TRIO and F-actin binding protein)
- TSPAN6 (tetraspanin 6)
- UBE2V2 (ubiquitin conjugating enzyme E2 V2)
- UBOX5 (U-box domain containing 5)
- USP15 (ubiquitin specific peptidase 15)
- VPS53 (VPS53 subunit of GARP complex)
- WWC1 (WW and C2 domain containing 1)
- XTBD1 (XRN2 binding domain containing 1)
- ZMAT3 (zinc finger matrin-type 3)
- ZNF174 (zinc finger protein 174)
- ZNF347 (zinc finger protein 347)
- ZNF426 (zinc finger protein 426)
- ZNF446 (zinc finger protein 446)
- ZNF578 (zinc finger protein 578)
- ZNF665 (zinc finger protein 665)
- ZNF7 (zinc finger protein 7)
- ZYG11A (zyg-11 family member A, cell cycle regulator)

Weak evidence from HITS-CLIP, PMID 23706177 (6):
ABI2, N4BP2L2, RAB42, RMND1, WDR73, ZNF785

Weak evidence from HITS-CLIP, PMID 23824327 (31):
APOH, C15orf40, CBX5, CHCHD5, CYB5A, DEGS1, DPF3, ELOC, ESR1, FBXL2, FEM1A, GATAD1, GTF2H2C, H2BC8, ICA1L, LSM3, MELK, MFSD2A, OSTM1, PNRC1, POLM, POLR3F, RANGAP1, SEC23B, SLC35H1,
SPCS1, SPIB, SRCAP, TM4SF5, WDR53, ZNF554

Weak evidence from HITS-CLIP, PMID 24906430 (1):
- MYH9 (myosin heavy chain 9)

Weak evidence from HITS-CLIP, PMID 27418678 (11):
- C17orf75 (chromosome 17 open reading frame 75)
- DCPH1 (damage control phosphatase 1)
- DNAAF10 (dynein axonemal assembly factor 10)
- FAM241A (family with sequence similarity 241 member A)
- LRRC58 (leucine rich repeat containing 58)
- MPPE1 (metallophosphoesterase 1)
- MRPS10 (mitochondrial ribosomal protein S10)
- OLAH (oleoyl-ACP hydrolase)
- SON (SON DNA and RNA binding protein)
- SP2 (Sp2 transcription factor)
- ZNF786 (zinc finger protein 786)

Weak evidence from Microarray, Microarray;Other, PMID 15685193 (30):
- RPIA (ribose 5-phosphate isomerase A)
- TBC1D2 (TBC1 domain family member 2)
- ZHX1 (zinc fingers and homeoboxes 1)
- NIPSNAP2 (nipsnap homolog 2)
- KIF23 (kinesin family member 23)
- ADAM9 (ADAM metallopeptidase domain 9)
- RNF149 (ring finger protein 149)
- HERPUD1 (homocysteine inducible ER protein with ubiquitin like domain 1)
- TFAP4 (transcription factor AP-4)
- GPSM2 (G protein signaling modulator 2)
- BAZ1A (bromodomain adjacent to zinc finger domain 1A)
- KLHL12 (kelch like family member 12)
- TTC8 (tetratricopeptide repeat domain 8)
- CFL2 (cofilin 2)
- LUC7L2 (LUC7 like 2, pre-mRNA splicing factor)
- TMEM14A (transmembrane protein 14A)
- STK4 (serine/threonine kinase 4)
- CD83 (CD83 molecule)
- TUSC2 (tumor suppressor 2, mitochondrial calcium regulator)
- FYCO1 (FYVE and coiled-coil domain autophagy adaptor 1)
- LMNB1 (lamin B1)
- PRC1 (protein regulator of cytokinesis 1)
- PHC2 (polyhomeotic homolog 2)
- NUP58 (nucleoporin 58)
- USP12 (ubiquitin specific peptidase 12)
- RELA (RELA proto-oncogene, NF-kB subunit)
- ARHGEF3 (Rho guanine nucleotide exchange factor 3)
- CENPF (centromere protein F)
- SLC35F6 (solute carrier family 35 member F6)
- C9orf78 (chromosome 9 open reading frame 78)

Weak evidence from Microarray, PMID 15685193 (34):
NIN, TMEM9B, FAM13B, PCGF5, FITM2, MED28, MARCHF4, SLC25A23, MICA, GLTP, CD24, UBXN1, STX11, VPS26A, KDM1B, GBP3, TMEM263, CYB5R4, CD24P4, SEPTIN2, ZNF226, INSIG2, PBK, CDK19, CMTM4,
CNOT6, MKRN1, TEX30, MYBL1, HSPA14, PDIK1L, SLC60A2, ANKRD13B, PACRGL

Weak evidence from PAR-CLIP, HITS-CLIP, PMID 21572407 (1):
ULK1

Weak evidence from PAR-CLIP, PMID 20371350 (16):
- POU2F1 (POU class 2 homeobox 1)
- KLHL21 (kelch like family member 21)
- CLIP4 (CAP-Gly domain containing linker protein family member 4)
- CRK (CRK proto-oncogene, adaptor protein)
- KBTBD2 (kelch repeat and BTB domain containing 2)
- PRRG4 (proline rich and Gla domain 4)
- RBM12B (RNA binding motif protein 12B)
- COX6B1 (cytochrome c oxidase subunit 6B1)
- ZBTB18 (zinc finger and BTB domain containing 18)
- C18orf32 (chromosome 18 open reading frame 32)
- PSD3 (pleckstrin and Sec7 domain containing 3)
- RPL17-C18orf32 (RPL17-C18orf32 readthrough)
- AGMAT (agmatinase (putative))
- CCDC6 (coiled-coil domain containing 6)
- NR2F2 (nuclear receptor subfamily 2 group F member 2)
- HAUS8 (HAUS augmin like complex subunit 8)

Weak evidence from PAR-CLIP, PMID 21572407 (33):
- DAD1 (defender against cell death 1)
- DIS3L (DIS3 like exosome 3'-5' exoribonuclease)
- DNAJB14 (DnaJ heat shock protein family (Hsp40) member B14)
- EIF2S1 (eukaryotic translation initiation factor 2 subunit alpha)
- F2RL3 (F2R like thrombin or trypsin receptor 3)
- FAABTP (fatty acid amide binding transmembrane protein)
- FAM89A (family with sequence similarity 89 member A)
- FOXJ2 (forkhead box J2)
- GATA6 (GATA binding protein 6)
- GDF11 (growth differentiation factor 11)
- GLO1 (glyoxalase I)
- HOXB3 (homeobox B3)
- HSPA13 (heat shock protein family A (Hsp70) member 13)
- HSPA4L (heat shock protein family A (Hsp70) member 4 like)
- LCLAT1 (lysocardiolipin acyltransferase 1)
- LIN52 (lin-52 DREAM MuvB core complex component)
- MASTL (microtubule associated serine/threonine kinase like)
- MBNL3 (muscleblind like splicing regulator 3)
- MED17 (mediator complex subunit 17)
- POLR3A (RNA polymerase III subunit A)
- PRKACB (protein kinase cAMP-activated catalytic subunit beta)
- PTPDC1 (protein tyrosine phosphatase domain containing 1)
- RGMB (repulsive guidance molecule BMP co-receptor b)
- RHOC (ras homolog family member C)
- SAMD12 (sterile alpha motif domain containing 12)
- SAMD8 (sterile alpha motif domain containing 8)
- SATB2 (SATB homeobox 2)
- SH3GLB1 (SH3 domain containing GRB2 like, endophilin B1)
- SIK1 (salt inducible kinase 1)
- SNAP47 (synaptosome associated protein 47)
- TMEM100 (transmembrane protein 100)
- TNKS2 (tankyrase 2)
- ZNF805 (zinc finger protein 805)

Weak evidence from PAR-CLIP, PMID 22012620 (60):
ABHD15 ADAT2 ARL10 ATP6V1C1 AVL9 BRI3BP CCND2 CCSAP CECR2 CLCN3 CUL3 DLGAP5 DPP8 DPYSL2 EEIG2 ELAVL2 ETNK1 EXO5 FBXL7 FHDC1 GALNT3 HABP4 HADHB HAS3 HIVEP2
HMBOX1 ICMT IGF1R INO80D IRF2 KCNJ8 KLF3 KREMEN1 LIMA1 MAP1B MBNL1 MCUR1 NHSL2 NME6 PAK2 PALS1 PER1 PIGA RASGEF1A REST RNASEH1 RPRD2 SAR1B SERF1A SERF1B
SLAIN2 SUZ12 TIMM17A TIPE1 TNFRSF10B TXK UNK ZNF264 ZNF385A ZNF532

Weak evidence from PAR-CLIP, PMID 22100165 (13):
- ABLIM1 (actin binding LIM protein 1)
- ATAD2 (ATPase family AAA domain containing 2)
- BACH1 (BTB domain and CNC homolog 1)
- CADM2 (cell adhesion molecule 2)
- EMC1 (ER membrane protein complex subunit 1)
- FAM9C (family with sequence similarity 9 member C)
- FGF7 (fibroblast growth factor 7)
- HIP1 (huntingtin interacting protein 1)
- IFFO1 (intermediate filament family orphan 1)
- ITGA2 (integrin subunit alpha 2)
- MACIR (macrophage immunometabolism regulator)
- SORCS2 (sortilin related VPS10 domain containing receptor 2)
- TSR1 (TSR1 ribosome maturation factor)

Weak evidence from PAR-CLIP, PMID 22291592 (4):
DDR2, FEM1C, MORC1, SNX5

Weak evidence from PAR-CLIP, PMID 23446348 (73):
AGO3, BCL2L2, BMP8B, C9orf40, CAVIN1, CEP72, CMPK1, CNKSR3, COX19, CRCP, CREB1, CREBRF, CRISPLD2, CYCS, DCTN6, DNAJC10, EFCAB11, ELK4, FANCA, FOXK1, FOXK2, FXYD5, FZD9, GABPB1, GIGYF1,
GINS4, GPR155, GPR157, GRK7, HMGB1, HNRNPR, HYPK, IFNAR2, IPO9, KCNA7, KCNMB1, KIF6, MCM7, MED16, MED18, MFAP2, MFN1, MIXL1, NEK8, NR2C2, NR2F6, PARP1, PDPK1, PFKP, PLA2G12A,
PRIM1, QSOX1, RAB11FIP1, RESF1, SBNO1, SERF2, SLC28A1, SOCS5, TAOK1, TMEM134, TMEM38A, TNRC6B, TTC9, UBN2, UBXN2A, WEE1, WSB1, YIPF4, YOD1, ZNF12, ZNF317, ZNF514, ZNF682

Weak evidence from PAR-CLIP, PMID 23592263 (28):
COX10 MIGA2 NR1D2 APH1A BLCAP BSCL2 ZNFX1 MYO1D ZBTB34 CSNK1A1 ARID4B DAZAP2 ZFYVE26 RAB22A ZBTB33 MKNK2 KPNA2 CAPRIN2 MARK2 KIAA0513 SLC22A23 SPRED1 LPAR2 DUSP2 ERGIC2
FZD6 FHIP2A KIF13A

Weak evidence from PAR-CLIP, PMID 24398324 (2):
RBBP6, SUCO

Weak evidence from PAR-CLIP, PMID 26701625 (7):
- KLHDC10 (kelch domain containing 10)
- PLEKHM1 (pleckstrin homology and RUN domain containing M1)
- RAB3IP (RAB3A interacting protein)
- SYNJ2BP (synaptojanin 2 binding protein)
- COX6C (cytochrome c oxidase subunit 6C)
- KLHL8 (kelch like family member 8)
- SBF1 (SET binding factor 1)

Weak evidence from PAR-CLIP, PMID 27292025 (13):
- DPP9 (dipeptidyl peptidase 9)
- DSTYK (dual serine/threonine and tyrosine protein kinase)
- GCNT3 (glucosaminyl (N-acetyl) transferase 3, mucin type)
- GRB10 (growth factor receptor bound protein 10)
- HNRNPUL1 (heterogeneous nuclear ribonucleoprotein U like 1)
- ISY1 (ISY1 spliceosome associated protein)
- KPNA6 (karyopherin subunit alpha 6)
- LRCH3 (leucine rich repeats and calponin homology domain containing 3)
- NDUFAF3 (NADH:ubiquinone oxidoreductase complex assembly factor 3)
- SLC12A6 (solute carrier family 12 member 6)
- TRIM65 (tripartite motif containing 65)
- VAMP3 (vesicle associated membrane protein 3)
- ZNF70 (zinc finger protein 70)

Weak evidence from qRT-PCR, ChIP, PMID 18227514 (1):
- CSDC2 (cold shock domain containing C2)

microRNA: hsa-miR-373-3p
